Activation, estrogen receptor alpha leads to Increased Kisspeptin levels in anteroventral periventricular nucleus (AVPV)
Key event relationship 2665, AOP-Wiki
Upstream event: Activation, estrogen receptor alpha
Downstream event: Increased Kisspeptin levels in anteroventral periventricular nucleus (AVPV)

Taxa (evidence): rodents (high), mammals (high), fish (low)
Life stages: Adult, reproductively mature (high), Juvenile (high)
Sex: Male (high), Female (high)

Part of:
- Estrogen Receptor Alpha Agonism leads to Impaired Reproduction (AOP 445)
- Activation, estrogen receptor alpha leads to persistent vaginal cornification via increased kisspeptin release (AOP 623)
- Activation, estrogen receptor alpha leads to increased uterine weight via earlier proliferation of cells of the uterine lining (AOP 637)
- Activation, estrogen receptor alpha leads to precocious puberty via increased kisspeptin release (AOP 639)
- Activation, estrogen receptor alpha leads to decreased fertility via prolonged estrus cycle (AOP 640)

Description:
Estrogen receptor alpha (ERα) is a nuclear receptor that can be activated by estrogens, a group of hormones involved in reproductive development. Activation of ERα promotes the transcription and regulation of physiological processes involved with the endocrine system(Christian and Moenter, 2007). Kisspeptins are a family of peptide hormones with varying amino acid lengths derived from the KISS1 gene & neurons (Nejad et al., 2017). Breakthrough research in the 2000s has shown that kisspeptins play a large role in the hypothalamic-pituitary-gonadal axis with gonadotropin circulation(Alcin et al., 2013). In particular, more recent research has shown kisspeptin neurons contain large populations of estrogen receptors, particularly ERα.
Kisspeptin is a key signalling neuropeptide hormone in mammals and some other vertebrates. Positive feedback for kisspeptin hormone production is due to increased levels of estrogen binding to Estrogen Receptor Alpha (ERa) receptors in neurons from the anteroventral periventricular nucleus (AVPV) region of the hypothalamus, while negative feedback for kisspeptin hormone production is due to ERa receptor activation of the neurons from the arcuate nucleus (ARC) region of the hypothalamus (Uenoyama et al. 2021). Increased activation of ERa leads to increased kisspeptin in the AVPV region.

Evidence collection:
The majority of papers used in evidence supporting the key event relationship were found through AbstractSifter, a Microsoft Excel-based application that extracts papers from PubMed. AbstractSifter ranks abstracts based on their relevance through key search and filter terms. Initial papers were found through the search engine, Google Scholar, utilizing the search terms “Kisspeptin” and “estrogen”. This search yielded 11600 search results but only papers found on the first page of results were further examined. These papers were used to help curate search and filter terms used in Abstract Sifter. An additional search using CSU Long Beach’s One Search engine with key terms “GPR54” and “Kisspeptin” was also done in support of further curating search and filter terms for Abstractsifter. In this search, 3395 papers were initially found and only papers on the first page of the search were initially read. In AbstractSifter, 2 different searches were done to curate a subset of 71 papers. Search terms for the 2 searches included “kisspeptin AND GPR54” and “danio rerio AND kisspeptin” which yielded an initial set of 521 and 60 results respectively. Filter terms for the 2 searches included “estr AND LH” and “estr” which yielded 58 and 13 papers. Additional sources used towards the weight of evidence were found through sources in papers curated in the AbstractSifter search.
This Key Event Relationship was part of an Environmental Protection Agency effort to develop AOPs that establish scientifically supported causal linkages between alternative endpoints measured using new approach methodologies (NAMs) and guideline apical endpoints measured in Tier 1 and Tier 2 test guidelines (U.S. EPA, 2025) employed by the Endocrine Disruptor Screening Program (EDSP). A series of key events that represent significant, measurable, milestones connecting molecular initiation to apical endpoints indicative of adversity were identified based on scientific review articles and empirical studies. Additionally, scientific evidence supporting the causal relationships between each pair of key events was assembled and evaluated. The present effort focused primarily on empirical studies with laboratory rodents and other mammals.
Empirical studies are focused on increased activation of estrogen receptor alpha and resulting increased release of kisspeptin from anteroventral periventricular nucleus (AVPV) neurons, in support of development of AOP 623.
Authors of KER 2665 did a further evaluation of published peer-reviewed literature to provide additional evidence in support of the key event relationship. The literature used to support this KER began with the test guidelines and followed to primary, secondary, and/or tertiary works concerning the relevant underlying biology. In addition, search engines were used to target journal articles with terms ‘estrogen receptor alpha’ and ‘kisspeptin’ ’ in order to locate representative empirical studies that support the key event relationship.
Following initial human effort in AOP development, artificial Intelligence (AI)-assisted literature search and synthesis, using EPA-AI GPT5, was used to identify additional literature, and draft Uncertainties and Inconsistencies content of this KER page. Additionally, EPA-AI GPT5 was also used to check for additional text improvement in other sections. All content generated through this process were reviewed and verified by the KER author against literature sources, prior to inclusion.

Weight of evidence:
Concordance Table available here: ERalpha_Kisspeptin_CT

Biological plausibility:
Previous studies have shown that estrogen exposures to organisms have caused increases in gonadotropin levels despite gonadotropin-releasing hormone neurons not expressing estrogen receptors. Recent studies have shown kisspeptin neurons located within the hypothalamus to express estrogen, androgen, and progesterone receptors(Clarkson et al., 2008). Fluorescence-activated cell sorting in mice found 99% and 70% of KISS1 neurons in the arcuate and anteroventral periventricular regions of the hypothalamus express ERα receptors (Smith et al., 2005). Estrogen exposures thereby should elicit an increase in kisspeptin expression.
Increased activation of estrogen receptor alpha and resulting increased release of kisspeptin from anteroventral periventricular nucleus (AVPV) neurons have been studied in laboratory mammals by addition of estrogenic compounds (Adachi et al. 2007; Clarkson et al. 2008; Tomikawa et al. 2012) and toxicants (Wang et al. 2014) known to increase estrogen receptor activation. Studies involving dosing of laboratory mammals with various forms of estrogen (e.g. estradiol benzoate, 17beta-estradiol) are supportive of the mechanism of exposure to estrogen compounds causing an increase in kisspeptin from anteroventral periventricular nucleus (AVPV) neurons (Adachi et al. 2007; Clarkson et al. 2008; Tomikawa et al. 2012). Increased activation of estrogen receptor alpha, or estrogenicity, has also been studied in mammalian cell lines in vitro (U.S. EPA 2025). Gene knock-out and ovariectomized animal studies have been useful in establishing essentiality of ERa and kisspeptin genes in the hypothalamus- pituitary-gonadal (HPG) axis, with hormone addition restoring function (Adachi et al. 2007; Clarkson et al. 2008; Tomikawa et al. 2012).

Empirical evidence:
-
Dose concordance
-
When adult female Wistar-Imamichi rats received a low dose of E2 to produce 35.8 pg/mL levels of E2, there was a non-significant change in the relative expression of Kiss-1 compared to controls. When exposed to a high dose of E2 to produce 514.1 pg/mL of E2 levels, there was a significant change in Kiss-1 expression (Kinoshita et al., 2005).
-
When exposed to 100 pM and 1nM of E2, mice cell lines did not experience a significant increase in relative luciferase Kiss-1 gene activity. At concentrations equal to and greater than 10 nM, mice cell lines experienced a significant increase in relative luciferase Kiss-1 gene activity (Li et al., 2007).
-
LBT2 gonadotroph cell lines exposed to 10^-9 M estradiol do not experience any changes in relative Kiss-1 mRNA levels compared to control cell lines. When exposed to 10^-7 M of estradiol, cell lines experience a significant increase in relative Kiss-1 mRNA levels (Richard et al., 2008).
-
Temporal concordance
-
5 hours after estrogen exposure, adult female Wister-Imamichi strain rats experience a significant increase in cFos expression (Adachi et al., 2007).
Species | Duration | Dose | Increased AVPV ERa activation? | Increased AVPV kisspeptin? | Summary | Citation
Rats (Rattus norvegicus) | 2 weeks | 35.8, 514.1 pg/ml estradiol, ovariectomized. | yes | yes | Female ovariectomized rats exposed to estradiol had ERa immunoreactivity in the AVPV (90.4%) leading to increased kisspeptin immunoactivity and KISS-1 mRNA expression in the AVPV. | Adachi et al. (2007)
Mice (Mus musculus) | 1 week | 1 ug/20 ug BW 17B-estradiol, ovariectomized. | yes | yes | Female ovariectomized mice exposed to estradiol had percentages of kisspeptin neurons expressing ERa within the AVPV, rPVpo, and cPVpo divisions of the RP3V of 64%, 45%, and 36% leading to statistically significant increased kisspeptin activity by signalling by c-FOS expression. | Clarkson et al. (2008)
Mice (Mus musculus) | 1 week | 200 ug/mL estradiol-17B in peanut oil, ovariectomized. | yes | yes | Female ovariectomized mice exposed to estradiol had increased ERa binding in the Kiss1 promoter region in the AVPV by CHiP assays using anti-ERa antibody and significant histone acetylation in the AVPV Kiss1 promoter region leading to increased KISS-1 mRNA expression in the AVPV. | Tomikawa et al. (2012)
Mice (Mus musculus) | 6 hours | 20 ug/kg/bw BPA, 50 nmol/mouse MPP | yes | yes | Female mice exposed to BPA had statistically significant increased AVPV-Kiss1 mRNA and statistically significant increased AVPV kisspeptin protein at proestrus; production of AVPV-Kiss1 mRNA was statistically significant decreased when ERa antagonist MPP was added before BPA. | Wang et al. (2014)

Uncertainties and inconsistencies:
When young female rhesus macaques were exposed to estradiol and ovariectomized, there was not a significant change in Kiss-1 expression (Eghlidi et al., 2010).
Activation of estrogen receptor alpha can lead to either increase or decrease of AVPV kisspeptin release depending on the stressor and age at exposure. Broadly, stressor exposure can lead to increased AVPV kisspeptin release and subsequent increased hormone levels (Adachi et al. 2007; Clarkson et al. 2008; Tomikawa et al. 2012; Wang et al. 2014), accelerating the response to hormones in the expected direction from estrogen receptor alpha activation to increased AVPV kisspeptin release. Alternatively, neonatal developmental stressor exposure can disrupt the Hypothalamic-Pituitary-Gonadal axis, decreasing AVPV kisspeptin release and subsequently decreasing hormone levels (Bateman and Patisaul 2008; Homma et al. 2009; Navarro et al. 2009; Patisaul et al. 2009; Ichimura et al. 2015a; Ichimura et al. 2015b), dampening response to hormones.
Activation of estrogen receptor alpha and corresponding effects on kisspeptin expression levels are brain-region specific, classically with activation of ERα receptors in the AVPV region leading to positive feedback on kisspeptin production, and activation of ERα receptors in the ARC region leading to negative feedback on kisspeptin production (Uenoyama et al. 2021; Hernandez et al. 2025). In studies of laboratory rodents, careful attention should be paid to locating response to a particular region of the brain.
Recent research indicates that progesterone activation of progesterone receptors in the AVPV region contributes to positive feedback in kisspeptin production from activation of ERα receptors in laboratory rodents (Mittleman-Smith et al. 2018; Mohr et al. 2021).

Known modulating factors:
Modulating factors haven’t been evaluated yet.

Quantitative understanding:
Quantitative Understanding of the Linkage shown below.

Response-response relationship:
Dose concordance evidence above demonstrates a response-response relationship where lower doses of estradiol don’t elicit changes in kisspeptin levels.

Time scale:
5 hours after an estrogen exposure, there is evidence of a change in kisspeptin expression (Adachi et al., 2007).

Feedback loops:
ERα and kisspeptins are involved with gonadotropin circulation within the body. It is well known that gonadotropins have both a negative and positive feedback loop depending on the circumstances. In females under proper reproductive conditions, estrogen induces positive feedback for ovulation. Under all other circumstances in females and males, estrogen induces negative feedback action to regulate levels of gonadotropins.

Taxonomic applicability:
-
Taxonomic Applicability:
-
The understanding of kisspeptins on the hypothalamus-gonadotropin- pituitary axis comes largely from rodent and mammal studies. However, there have been more studies recently in other species such as fish to determine if applicability is present which it has shown (Sivalingam et al. 2022).
-
Sex Applicability:
-
Estrogen is present in both males and females. There is sexual dimorphism in the expression of kisspeptin neurons within the hypothalamus due to the positive feedback actions present in females particularly with reproduction. .
-
Life Stage Applicability:
-
Kisspeptin plays a role in gonadotropin circulation. As a result of gonadotropins’ role in reproduction, the applicability can be directed towards reproductively mature organisms and developing organisms.

References:
Adachi S, Yamada S, Takatsu Y, Matsui H, Kinoshita M, Takase K, Sugiura H, Ohtaki T, Matsumoto H, Uenoyama Y, Tsukamura H, Inoue K, Maeda K. 2007. Involvement of anteroventral periventricular metastin/kisspeptin neurons in estrogen positive feedback action on luteinizing hormone release in female rats. Journal of Reproduction and Development 53(2): 367-378.
Bateman HL, Patisaul HB. 2008. Disrupted female reproductive physiology following neonatal exposure to phytoestrogens or estrogen specific ligands is associated with decreased GnRH activation and kisspeptin fiber density in the hypothalamus. Neurotoxicology 29(6): 988-997.
Clarkson J, d’Anglemont de Tassigny X, Moreno AS, Colledge WH, Herbison AE. 2008. Kisspeptin–GPR54 signaling is essential for preovulatory gonadotropin-releasing hormone neuron activation and the luteinizing hormone surge. Journal of Neuroscience 28(35): 8691–8697.
Hernandez VS, Zetter MA, Hernandez-Perez OR, Hernandez-Gonzalez R, Camacho-Arroyo I, Millar RP, Eiden LE, Zhang L. 2025. Comprehensive chemoanatomical mapping, and the gonadal regulation, of seven kisspeptin neuronal populations in the mouse brain. Journal of Neuroendocrinology 37(5):e70019
Homma T, Sakakibara M, Yamada S, Kinoshita M, Iwata K, Tomikawa J, Kanazawa T, Matsui H, Takatsu Y, Ohtaki T, Matsumoto H, Uenoyama Y, Maeda K, Tsukamura H. 2009. Significance of neonatal testicular sex steroids to defeminize anteroventral periventricular kisspeptin neurons and the GnRH/LH surge system in male rats. Biology of Reproduction 81(6): 1216-25.
Ichimura R, Takahashi M, Morikawa T, Inoue K, Maeda J, Usuda K, Yokosuka M, Watanabe G, Yoshida M. 2015a. Prior attenuation of KiSS1/GPR54 signaling in the anteroventral periventricular nucleus is a trigger for the delayed effect induced by neonatal exposure to 17alpha-ethynylestradiol in female rats. Reproductive Toxicology 51: 145-156.
Ichimura R, Takahashi M, Morikawa T, Inoue K, Kuwata K, Usuda K, Yokosuka M, Watanabe G, Yoshida M. 2015b. The Critical Hormone-Sensitive Window for the Development of Delayed Effects Extends to 10 Days after Birth in Female Rats Postnatally Exposed to 17alpha-Ethynylestradiol. Biology of Reproduction 93(2): 32.
Mittelman-Smith MA, Wong AM, Micevych PE. 2018. Estrogen and Progesterone Integration in an in vitro Model of RP3V Kisspeptin Neurons. Neuroendocrinology. 106(2): 101-115.
Mohr MA, Esparza LA, Steffen P, Miceyvch PE, Kauffman AS. 2021. Progesterone Receptors in AVPV Kisspeptin Neurons Are Sufficient for Positive Feedback Induction of the LH Surge. Endocrinology. 162(11): bqab161.
Navarro VM, Sánchez-Garrido MA, Castellano JM, Roa J, García-Galiano D, Pineda R, Aguilar E, Pinilla L, Tena-Sempere M. 2009. Persistent impairment of hypothalamic KiSS-1 system after exposures to estrogenic compounds at critical periods of brain sex differentiation. Endocrinology. 150(5): 2359-2367.
Patisaul HB, Todd KL, Mickens JA, Adewale HB. 2009. Impact of neonatal exposure to the ERalpha agonist PPT, bisphenol-A or phytoestrogens on hypothalamic kisspeptin fiber density in male and female rats. Neurotoxicology. 30(3): 350-357.
Sivalingam M, Ogawa S, Trudeau VL, Parhar IS. 2022. Conserved functions of hypothalamic kisspeptin in vertebrates. General and Comparative Endocrinology 317: 113973.
Tomikawa J, Uenoyama Y, Ozawa M, Fukanuma T, Takase K, Goto T, Abe H, Ieda N, Minabe S, Deura C, Inoue N, Sanbo M, Tomita K, Hirabayashi M, Tanaka S, Imamura T, Okamura H, Maeda K, Tsukamura H. 2012. Epigenetic regulation of Kiss1 gene expression mediating estrogen-positive feedback action in the mouse brain. Proceedings of the National Academy of Science 109(20): E1294-E1301.
Uenoyama, Y., Inoue, N., Nakamura, S., and Tsukamura, H. Kisspeptin Neurons and Estrogen–Estrogen Receptor α Signaling: Unraveling the Mystery of Steroid Feedback System Regulating Mammalian Reproduction. 2021. International Journal of Molecular Sciences 22(17): 9229.
U.S. Environmental Protection Agency. 2025. EDSP Test Guidelines and Guidance Document. https://www.epa.gov/test-guidelines-pesticides-and-toxic-substances/edsp-test-guidelines-and-guidance-document (retrieved 25 July 2025).
Wang X, Chang F, Bai Y, Chen F, Zhang J, Chen L. 2014. Bisphenol A enhances kisspeptin neurons in anteroventral periventricular nucleus of female mice. Journal of Endocrinology 28(35): 201-213.
Italics indicate edits from John Frisch February 2026. A full list of updates can be found in the Change Log on the View History page.